Polypeptide chain elongation in Clostridium kluyveri (strain ATCC 8527 / DSM 555 / NBRC 12016 / NCIMB 10680 / K1)

Class: Protein biosynthesis

Member: Elongation factor P, gene efp (CKL_1216), UniProt A5N7H7
  Location: Cytoplasm
  Function: Involved in peptide bond synthesis. Stimulates efficient translation and peptide-bond synthesis on native or reconstituted 70S ribosomes in vitro. Probably functions indirectly by altering the affinity of the ribosome for aminoacyl-tRNA, thus increasing their reactivity as acceptors for peptidyl transferase.
  Evidence for the pathway: by sequence model
